Glycolysis / Gluconeogenesis in Zea mays
Subsystem of Published model iRS1563, a genome-scale metabolic model of Zea mays. It holds 24 reactions and 51 genes.
The model file names no subsystems; reactions are grouped by the subsystem or pathway that their identifiers have in BiGG, VMH, KEGG or MetaCyc, so a group may be only a fragment of its pathway.

- ADP + Phosphoenolpyruvate + 2 H+ → ATP + Pyruvate in the plastid. ATP:pyruvate 2-O-phosphotransferase, encoded by LOC103651348.
- NAD+ + (S)-Lactate ⇌ NADH + Pyruvate + H+ in the cytoplasm. (S)-Lactate:NAD+ oxidoreductase, no gene assigned.
- Pyruvate + Thiamin diphosphate + H+ → CO2 + 2-(alpha-Hydroxyethyl)thiamine diphosphate in the cytoplasm. pyruvate:thiamin diphosphate acetaldehydetransferase (decarboxylating), no gene assigned.
- 2-(alpha-Hydroxyethyl)thiamine diphosphate + Enzyme N6-(lipoyl)lysine → Thiamin diphosphate + [Dihydrolipoyllysine-residue acetyltransferase] in the cytoplasm. 2-(alpha-Hydroxyethyl)thiamine diphosphate:lipoamide, encoded by GRMZM2G316177 and LOC100502254 and LOC103649314 and LOC100384174 and LOC100194305 and LOC100382527.
- D-Glucose 1-phosphate ⇌ alpha-D-Glucose 6-phosphate in the cytoplasm. alpha-D-Glucose 1-phosphate 1,6-phosphomutase, encoded by LOC100191179.
- alpha-D-Glucose 6-phosphate → beta-D-Fructose 6-phosphate in the cytoplasm. alpha-D-Glucose 6-phosphate ketol-isomerase, no gene assigned.
- beta-D-Fructose 6-phosphate → beta-D-Glucose 6-phosphate in the cytoplasm. beta-D-Glucose 6-phosphate ketol-isomerase, encoded by lox10.
- D-Glyceraldehyde 3-phosphate ⇌ Glycerone phosphate in the plastid. D-glyceraldehyde-3-phosphate aldose-ketose-isomerase, encoded by LOC100273931.
- NADP+ + Orthophosphate + D-Glyceraldehyde 3-phosphate ⇌ NADPH + H+ + 3-Phospho-D-glyceroyl phosphate in the plastid. D-glyceraldehyde-3-phosphate:NADP+ oxidoreductase (phosphorylating), encoded by GRMZM2G454952.
- ATP + 3-Phospho-D-glycerate ⇌ ADP + H+ + 3-Phospho-D-glyceroyl phosphate in the plastid. ATP:3-phospho-D-glycerate 1-phosphotransferase, encoded by GRMZM2G062029.
- beta-D-Fructose 1,6-bisphosphate ⇌ Glycerone phosphate + D-Glyceraldehyde 3-phosphate in the cytoplasm. beta-D-fructose-1,6-bisphosphate D-glyceraldehyde-3-phosphate-lyase (glycerone-phosphate-forming), encoded by LOC103634608 or LOC103634608.
- NAD+ + Orthophosphate + D-Glyceraldehyde 3-phosphate ⇌ NADH + H+ + 3-Phospho-D-glyceroyl phosphate in the cytoplasm. D-glyceraldehyde-3-phosphate:NAD+ oxidoreductase (phosphorylating), encoded by LOC100275038 and LOC100382564.
- 3-Phospho-D-glyceroyl phosphate ⇌ H+ + 2,3-Bisphospho-D-glycerate in the cytoplasm. 3-phospho-D-glycerate 1,2-phosphomutase, no gene assigned.
- 3-Phospho-D-glycerate → 2-Phospho-D-glycerate in the cytoplasm. 2-Phospho-D-glycerate 2,3-phosphomutase, no gene assigned.
- 2-Phospho-D-glycerate ⇌ H2O + Phosphoenolpyruvate in the cytoplasm. 2-phospho-D-glycerate hydro-lyase (phosphoenolpyruvate-forming), encoded by LOC100272900 or LOC100272900.
- ADP + Phosphoenolpyruvate + 2 H+ → ATP + Pyruvate in the cytoplasm. ATP:pyruvate 2-O-phosphotransferase, encoded by (LOC100282652 or LOC100384578) or (LOC100275493 or LOC100283312 or LOC100275493 or LOC100384165) or (LOC100282652 or LOC100275493) or (LOC100280638 or LOC100280638 or LOC100282652) or GRMZM2G348512.
- ATP + beta-D-Glucose → ADP + 2 H+ + beta-D-Glucose 6-phosphate in the cytoplasm. ATP:beta-D-glucose 6-phosphotransferase, encoded by LOC542221.
- beta-D-Glucose → alpha-D-Glucose in the cytoplasm. D-Glucose 1-epimerase, encoded by LOC542221.
- Acetyl-CoA + Enzyme N6-(dihydrolipoyl)lysine ⇌ CoA + [Dihydrolipoyllysine-residue acetyltransferase] in the mitochondrion. acetyl-CoA:enzyme N6-(dihydrolipoyl)lysine S-acetyltransferase, encoded by LOC100191523.
- alpha-D-Glucose 6-phosphate ⇌ beta-D-Fructose 6-phosphate in the plastid. alpha-D-Glucose 6-phosphate ketol-isomerase, no gene assigned.
- ATP + beta-D-Fructose 6-phosphate → ADP + 2 H+ + beta-D-Fructose 1,6-bisphosphate in the plastid. ATP:D-fructose-6-phosphate 1-phosphotransferase, no gene assigned.
- H2O + beta-D-Fructose 1,6-bisphosphate → Orthophosphate + beta-D-Fructose 6-phosphate in the plastid. beta-D-Fructose 1,6-bisphosphate 1-phosphohydrolase, no gene assigned.
- NAD+ + Enzyme N6-(dihydrolipoyl)lysine ⇌ NADH + H+ + Enzyme N6-(lipoyl)lysine in the mitochondrion. enzyme N6-(dihydrolipoyl)lysine:NAD+ oxidoreductase, encoded by LOC100501810 or AC209987.4_FG002 or LOC103635008 or LOC100194166 or LOC100194166 or LOC103636404 or LOC103635008 or LOC103635008 or AC205536.3_FG003 or LOC100384722 or LOC100194166 or LOC100194166 or LOC100194166 or LOC100194166 or LOC100194166 or LOC100194166 or LOC100194166 or LOC100194166 or LOC100194166 or LOC100194166 or LOC100194166 or LOC100194166 or LOC100194166 or LOC100194166 or LOC100194166 or LOC100193331 or LOC100194166 or LOC100191305 or LOC100281654 or LOC100194166 or (LOC100194166 and GRMZM2G058925 and LOC103638801 and LOC103638801 and LOC103632819 and GRMZM2G013357 and GRMZM2G013357 and GRMZM2G013357 and GRMZM2G013357 and GRMZM2G013357 and GRMZM2G013357) or LOC100194166 or LOC103646156 or LOC100280087 or LOC103635008 or AC210173.4_FG005 or LOC100384722 or GRMZM2G013357 or GRMZM2G013357 or GRMZM2G013357 or LOC100193602 or LOC100193602 or LOC100272666 or LOC100126887 or LOC100501739 or LOC103635008 or LOC103635008 or LOC100194166 or LOC100194166 or LOC100194166 or LOC100194166 or GRMZM2G013357 or LOC100193331 or LOC103635008 or LOC100273063 or GRMZM2G013357 or LOC100194166 or LOC100273463.
- D-Glucose 1-phosphate ⇌ D-Glucose 6-phosphate in the cytoplasm. alpha-D-glucose 1,6-phosphomutase, encoded by LOC100283007 or AC226235.2_FG001 or LOC100191179 or LOC103650598.